antimycin
Homo sapiens, Comparative Toxicogenomics Database, MeSH C032456

Antimycin results in decreased activity of protein:
- ABCB11 (PMID 20829430)

Antimycin results in decreased phosphorylation of protein:
- RPS6KB1 (PMID 16183647)

Interactions in context:
- oxophenylarsine inhibits the reaction [antimycin results in decreased phosphorylation of RPS6KB1 protein] (PMID 16183647)

Effects on cell and tissue processes:
- antimycin affects ATP metabolic process, in Pluripotent Stem Cells, Myocytes, Cardiac (PMID 39971086)
- [antimycin affects ATP metabolic process] which results in decreased abundance of Adenosine Triphosphate, in Pluripotent Stem Cells, Myocytes, Cardiac (PMID 39971086)
- Glucose inhibits the reaction [[antimycin affects ATP metabolic process] which results in decreased abundance of Adenosine Triphosphate], in Pluripotent Stem Cells, Myocytes, Cardiac (PMID 39971086)
- antimycin results in increased negative regulation of mitochondrial membrane potential, in Hep G2 Cells (PMID 35505273)
- [antimycin co-treated with Rotenone] results in decreased positive regulation of cellular respiration, in Hep G2 Cells (PMID 26958860)
- antimycin results in increased reactive oxygen species biosynthetic process, in Lung, Cell Line, Tumor (PMID 14766669)
- antimycin results in increased reactive oxygen species metabolic process, in Neurons, Cell Line, Tumor (PMID 24755484)
- PQQ Cofactor inhibits the reaction [antimycin results in increased reactive oxygen species metabolic process], in Neurons, Cell Line, Tumor (PMID 24755484)
- Acetylcysteine inhibits the reaction [[antimycin co-treated with Auranofin] results in increased response to oxidative stress], in Ovary, Cell Line, Tumor (PMID 17320769)
- Acetylcysteine inhibits the reaction [antimycin results in increased response to oxidative stress], in Ovary, Cell Line, Tumor (PMID 17320769)
- [antimycin co-treated with Auranofin] results in increased response to oxidative stress, in Ovary, Cell Line, Tumor (PMID 17320769)
- antimycin results in increased response to oxidative stress, in Ovary, Cell Line, Tumor (PMID 17320769)
